Reactions and enzymes of one metabolic pathway
- kaempferol 3-O-galactosyltransferase (EC 2.4.1.234); cyanidin 3-O-galactosyltransferase (EC 2.4.1.294); phlorizin synthase (EC 2.4.1.357); flavonol 3-O-glucosyltransferase (EC 2.4.1.91) [Arabidopsis thaliana UGT71B1, UGT71C1, UGT71C4, UGT71D1, UGT73B3, UGT73B4, UGT73B5, UGT78D2, UGT76E12, UGT89B1]: UDP-D-galactose + quercetin = UDP + quercetin 3-O-beta-D-galactoside
   note: natural substrates
   ids: MetaCyc RXN-14109; SABIO-RK 14204; BRENDA BS371203
-  (EC 2.4.1): UDP-alpha-D-glucose + quercetin 3-O-beta-D-galactoside = quercetin 3-O-beta-D-glucosylgalactoside + UDP
   note: natural substrates
   ids: MetaCyc RXN-14110
Gene names in square brackets are Swiss-Prot proteins with that EC number.

Pathway: quercetin diglycoside biosynthesis (pollen-specific) (MetaCyc pathway; reactions matched in BKMS-react)